RHEA:67132: L-pipecolate + malonyl-CoA + 3 NADPH + 5 H(+) = (1S,8aS)-octahydroindolizin-1-ol + CO2 + 3 NADP(+) + CoA + 2 H2O

Left side:
- L-pipecolate [L-pipecolic acid zwitterion]: CHEBI:61185; formula C6H11NO2, charge 0; SMILES O=C([O-])[C@@H]1CCCC[NH2+]1
- malonyl-CoA [malonyl-CoA(5−)]: CHEBI:57384; formula C24H33N7O19P3S, charge -5; SMILES CC(C)(COP(=O)([O-])OP(=O)([O-])OC[C@H]1O[C@@H](n2cnc3c(N)ncnc32)[C@H](O)[C@@H]1OP(=O)([O-])[O-])[C@@H](O)C(=O)NCCC(=O)NCCSC(=O)CC(=O)[O-]
- 3 x NADPH [NADPH(4−)]: CHEBI:57783; formula C21H26N7O17P3, charge -4; SMILES NC(=O)C1=CN([C@@H]2O[C@H](COP(=O)([O-])OP(=O)([O-])OC[C@H]3O[C@@H](n4cnc5c(N)ncnc54)[C@H](OP(=O)([O-])[O-])[C@@H]3O)[C@@H](O)[C@H]2O)C=CC1
- 5 x H(+) [hydron]: CHEBI:15378; formula H, charge 1; SMILES [H+]
Right side:
- (1S,8aS)-octahydroindolizin-1-ol [(1S,8aS)-octahydroindolizin-1-ol(1+)]: CHEBI:167676; formula C8H16NO, charge 1; SMILES O[C@H]1CC[NH+]2CCCC[C@@H]12
- CO2 [carbon dioxide]: CHEBI:16526; formula CO2, charge 0; SMILES O=C=O
- CoA [coenzyme A(4−)]: CHEBI:57287; formula C21H32N7O16P3S, charge -4; SMILES CC(C)(COP(=O)([O-])OP(=O)([O-])OC[C@H]1O[C@@H](n2cnc3c(N)ncnc32)[C@H](O)[C@@H]1OP(=O)([O-])[O-])[C@@H](O)C(=O)NCCC(=O)NCCS
- 3 x NADP(+) [NADP(3−)]: CHEBI:58349; formula C21H25N7O17P3, charge -3; SMILES NC(=O)c1ccc[n+]([C@@H]2O[C@H](COP(=O)([O-])OP(=O)([O-])OC[C@H]3O[C@@H](n4cnc5c(N)ncnc54)[C@H](OP(=O)([O-])[O-])[C@@H]3O)[C@@H](O)[C@H]2O)c1
- 2 x H2O [water]: CHEBI:15377; formula H2O, charge 0; SMILES O
Reaction SMILES (left to right): [H][C@@]1(C(=O)[O-])CCCC[NH2+]1.CC(C)(COP(=O)([O-])OP(=O)([O-])OC[C@H]1O[C@@H](N2C=NC3=C2N=CN=C3N)[C@H](O)[C@@H]1OP(=O)([O-])[O-])[C@@H](O)C(=O)NCCC(=O)NCCSC(=O)CC(=O)[O-].NC(=O)C1=CN([C@@H]2O[C@H](COP(=O)([O-])OP(=O)([O-])OC[C@H]3O[C@@H](N4C=NC5=C4N=CN=C5N)[C@H](OP(=O)([O-])[O-])[C@@H]3O)[C@@H](O)[C@H]2O)C=CC1.NC(=O)C1=CN([C@@H]2O[C@H](COP(=O)([O-])OP(=O)([O-])OC[C@H]3O[C@@H](N4C=NC5=C4N=CN=C5N)[C@H](OP(=O)([O-])[O-])[C@@H]3O)[C@@H](O)[C@H]2O)C=CC1.NC(=O)C1=CN([C@@H]2O[C@H](COP(=O)([O-])OP(=O)([O-])OC[C@H]3O[C@@H](N4C=NC5=C4N=CN=C5N)[C@H](OP(=O)([O-])[O-])[C@@H]3O)[C@@H](O)[C@H]2O)C=CC1.[H+].[H+].[H+].[H+].[H+]>>[H][C@@]12CCCC[NH+]1CC[C@@H]2O.O=C=O.NC(=O)C1=CC=C[N+]([C@@H]2O[C@H](COP(=O)([O-])OP(=O)([O-])OC[C@H]3O[C@@H](N4C=NC5=C4N=CN=C5N)[C@H](OP(=O)([O-])[O-])[C@@H]3O)[C@@H](O)[C@H]2O)=C1.NC(=O)C1=CC=C[N+]([C@@H]2O[C@H](COP(=O)([O-])OP(=O)([O-])OC[C@H]3O[C@@H](N4C=NC5=C4N=CN=C5N)[C@H](OP(=O)([O-])[O-])[C@@H]3O)[C@@H](O)[C@H]2O)=C1.NC(=O)C1=CC=C[N+]([C@@H]2O[C@H](COP(=O)([O-])OP(=O)([O-])OC[C@H]3O[C@@H](N4C=NC5=C4N=CN=C5N)[C@H](OP(=O)([O-])[O-])[C@@H]3O)[C@@H](O)[C@H]2O)=C1.CC(C)(COP(=O)([O-])OP(=O)([O-])OC[C@H]1O[C@@H](N2C=NC3=C2N=CN=C3N)[C@H](O)[C@@H]1OP(=O)([O-])[O-])[C@@H](O)C(=O)NCCC(=O)NCCS.[H]O[H].[H]O[H]
Status: approved, chemically balanced.

Enzymes curated in Swiss-Prot (2 proteins, 2 organisms):
- Metarhizium robertsii (strain ARSEF 23 / ATCC MYA-3075) (Metarhizium anisopliae (strain ARSEF 23)): swnK, PKS-NRPS hybrid synthetase swnK (E9F8M3; physiological direction left-to-right; experimental; PMID:32786262)
- Trichophyton mentagrophytes (strain ATCC MYA-4681 / CBS 112371) (Arthroderma benhamiae): swnK, PKS-NRPS hybrid synthetase swnK (D4AU31; physiological direction left-to-right; by similarity)

Literature: PMID:32786262
